hsa-miR-302e
Mus musculus, miRTarBase

Content: experimentally tested microRNA to target interactions; genes are those of the organism named

Weak evidence from HITS-CLIP聽, PMID 24038734 (1):
- Map1b (microtubule-associated protein 1B)
